Pathway figure: Exosome-driven cascades in omePOI: pathways linking ovarian microenvironment injury and repair
Paper: Roles of exosomes in microenvironment-related premature ovarian insufficiency: mechanisms and therapeutic intervention. YanFeng Yang, et al. Reprod Biol Endocrinol. 2026;24(NA). PMC12849468, F5
Automatic matches of the figure's words to Homo sapiens gene names (unchecked): MMP1, SLC7A11, HK2, VEGFA, BAX, PTEN, GC

Caption: Exosome-driven cascades in omePOI: pathways linking ovarian microenvironment injury and repair. A Pathogenic Exosomes exacerbate ovarian niche injury—promoting granulosa-cell apoptosis/mitochondrial dysfunction, sterile inflammation (NF-κB/NLRP3), microvascular impairment, fibrosis (TGF-β/Smad, YAP/TAZ), and redox–metabolic imbalance. B Therapeutic Exosomes (e.g., MSC-derived) counter these processes by activating PI3K/Akt, Smad3, Hippo/YAP and SIRT3–PGC-1α, dampening NF-κB/NLRP3 and pyroptosis, and enhancing angiogenesis (miR-126-3p/S1P) and metabolic support (circDENND2A-LDHA; miR-21-5p–IRS1). (Created by biorender)
